SLC30A8 (Homo sapiens): relations recorded in HumanCyc
The pairs below are inferred automatically from reactions and complexes. Any citations are for those, not for the pair itself.

SLC30A8 controls transport of the chemical zinc(2+) [PMID 11904301, 16158222, 16984975, 21713314, 33485965].